# CDYL-CAF1-MCM complex

Organism: Homo sapiens
Source: CORUM
Cell line: U2OS cells
Purification: anti tag coimmunoprecipitation; molecular sieving
Reference: PMID 28402439

Experiments identified the chromodomain protein and transcription corepressor CDYL, through its interaction with histone chaperone CAF-1 and DNA helicase MCM during replication, as a key player in mediating the inheritance and maintenance of H3K9me2/3 and H3K27me2/3. The complex plays an important role in the maintenance of repressive histone marks during replication. The CDYL-CAF1-MCM complex is a supercomplex that consists of CDYL, the CAF-1 complex, the MCM complex as well as the three histone methyltransferases (KMTs) SETDB1, EZH2 and EHMT2. Results support not only a role of CDYL in connecting CAF-1 and MCM complexes, but also a function of CDYL in the recruitment of KMTs by the CAF-1-CDYL-MCM machinery.

Subunits (13):
- CDYL (chromodomain Y like): Chromodomain Y-like protein
- CHAF1A (chromatin assembly factor 1 subunit A): Chromatin assembly factor 1 subunit A
- CHAF1B (chromatin assembly factor 1 subunit B): Chromatin assembly factor 1 subunit B
- EHMT2 (euchromatic histone lysine methyltransferase 2): Histone-lysine N-methyltransferase EHMT2
- EZH2 (enhancer of zeste 2 polycomb repressive complex 2 subunit): Histone-lysine N-methyltransferase EZH2
- MCM2 (minichromosome maintenance complex component 2): DNA replication licensing factor MCM2
- MCM3 (minichromosome maintenance complex component 3): DNA replication licensing factor MCM3
- MCM4 (minichromosome maintenance complex component 4): DNA replication licensing factor MCM4
- MCM5 (minichromosome maintenance complex component 5): DNA replication licensing factor MCM5
- MCM6 (minichromosome maintenance complex component 6): DNA replication licensing factor MCM6
- MCM7 (minichromosome maintenance complex component 7): DNA replication licensing factor MCM7
- RBBP4 (RB binding protein 4, chromatin remodeling factor): Histone-binding protein RBBP4
- SETDB1 (SET domain bifurcated histone lysine methyltransferase 1): Histone-lysine N-methyltransferase SETDB1

Functions: cell cycle G1/S phase transition; histone modifying activity
